alpha-hydroxyglutarate
organism not stated, Comparative Toxicogenomics Database, MeSH C019417

Interactions in context:
- AGI-5198 inhibits the reaction [IDH1 protein mutant form results in increased abundance of alpha-hydroxyglutarate] (PMID 25895133)
- IDH1 protein mutant form results in increased abundance of alpha-hydroxyglutarate (PMID 25895133)
- IDH1 protein mutant form results in increased abundance of alpha-hydroxyglutarate analog (PMID 25391653)
- IDH2 protein mutant form results in increased abundance of alpha-hydroxyglutarate (PMID 25895133)
